MRPS5: pathway-derived functional interactions
Reactome functional interaction network. Organism: Homo sapiens.

MRPS5 acts on [catalysis, same complex, shared input] GADD45GIP1, MRPL1, MRPL10, MRPL11, MRPL12, MRPL13, MRPL14, MRPL15, MRPL16, MRPL17, MRPL18, MRPL19, MRPL2, MRPL20, MRPL21, MRPL22, MRPL23, MRPL24, MRPL27, MRPL28, MRPL3, MRPL30, MRPL32, MRPL33, MRPL34, MRPL35, MRPL36, MRPL37, MRPL38, MRPL39, MRPL4, MRPL40, MRPL41, MRPL42, MRPL43, MRPL44, MRPL45, MRPL46, MRPL47, MRPL48, MRPL49, MRPL50, MRPL51, MRPL52, MRPL53, MRPL54, MRPL55, MRPL57, MRPL58, MRPL9, OXA1L.
MRPS5 is functionally linked, without direction, to [same complex, shared input] GFM1, GFM2, MRRF, MTIF2, MTIF3, MTRF1L, TUFM.
MRPS5 is functionally linked, without direction, to [same complex] AURKAIP1, CHCHD1, DAP3, ERAL1, KGD4, MRPS10, MRPS11, MRPS12, MRPS14, MRPS15, MRPS16, MRPS17, MRPS18A, MRPS18B, MRPS18C, MRPS2, MRPS21, MRPS22, MRPS23, MRPS24, MRPS25, MRPS26, MRPS27, MRPS28, MRPS30, MRPS31, MRPS33, MRPS34, MRPS35, MRPS6, MRPS7, MRPS9, PTCD3.